MNXR155046: Carnitine acyltransferase II ((9Z,12Z)-hexadecadienoyl-CoA forming)

Reaction: (9Z,12Z)-hexadecadienyl-CoA + (R)-carnitine = (9Z,12Z)-hexadecadienoyl-l-carnitine + CoA
Not balanced or not checked.
Compounds:
- (9Z,12Z)-hexadecadienyl-CoA (MNXM1093127; biggM:hd912coa)
- (R)-carnitine (MNXM1105737; chebi:16347), C7H15NO3, charge 0, SMILES C[N+](C)(C)C[C@H](O)CC(=O)[O-]
- (9Z,12Z)-hexadecadienoyl-l-carnitine (MNXM1093128; biggM:hd912crn)
- CoA (MNXM727276; chebi:57287), C21H32N7O16P3S, charge -4, SMILES CC(C)(COP(=O)([O-])OP(=O)([O-])OC[C@H]1O[C@@H](N2C=NC3=C2N=CN=C3N)[C@H](O)[C@@H]1OP(=O)([O-])[O-])[C@@H](O)C(=O)NCCC(=O)NCCS

The same reaction in each source database:
- BiGG CAT21629Z12Z_m (Carnitine acyltransferase II ((9Z,12Z)-hexadecadienoyl-CoA forming)): L-Carnitine + (9Z,12Z)-hexadecadienyl-CoA = Coenzyme A + (9Z,12Z)-hexadecadienoyl-l-carnitine
- BiGG CATC1629Z12Z_c (Carnitine acyltransferase (C16:2(9Z,12Z))): Coenzyme A + (9Z,12Z)-hexadecadienoyl-l-carnitine = L-Carnitine + (9Z,12Z)-hexadecadienyl-CoA
